An enzyme

[Reaction]
  6-deoxocastasterone + 2 O2 + 2 [reduced NADPH---hemoprotein reductase] = castasterone + 3 H2O + 2 [oxidized NADPH---hemoprotein reductase] (overall reaction)
  (1a) 6-deoxocastasterone + O2 + [reduced NADPH---hemoprotein reductase] = 6alpha-hydroxy-6-deoxocastasterone + H2O + [oxidized NADPH---hemoprotein reductase]
  (1b) 6alpha-hydroxy-6-deoxocastasterone + O2 + [reduced NADPH---hemoprotein reductase] = castasterone + 2 H2O + [oxidized NADPH---hemoprotein reductase]

[Reactions in KEGG]
  6-Deoxoteasterone + 2 Oxygen + 2 [Reduced NADPH---hemoprotein reductase] <=> Teasterone + 3 H2O + 2 [Oxidized NADPH---hemoprotein reductase] (R07455)
  3-Dehydro-6-deoxoteasterone + 2 Oxygen + 2 [Reduced NADPH---hemoprotein reductase] <=> 3-Dehydroteasterone + 3 H2O + 2 [Oxidized NADPH---hemoprotein reductase] (R07457)
  6-Deoxotyphasterol + 2 Oxygen + 2 [Reduced NADPH---hemoprotein reductase] <=> Typhasterol + 3 H2O + 2 [Oxidized NADPH---hemoprotein reductase] (R07458)
  6-Deoxocastasterone + 2 Oxygen + 2 [Reduced NADPH---hemoprotein reductase] <=> Castasterone + 3 H2O + 2 [Oxidized NADPH---hemoprotein reductase] (R10669)
  6-Deoxocastasterone + Oxygen + [Reduced NADPH---hemoprotein reductase] <=> 6alpha-Hydroxycastasterone + H2O + [Oxidized NADPH---hemoprotein reductase] (R07450)
  6alpha-Hydroxycastasterone + Oxygen + [Reduced NADPH---hemoprotein reductase] <=> Castasterone + 2 H2O + [Oxidized NADPH---hemoprotein reductase] (R07451)

[Substrates]
  6-deoxocastasterone; O2; [reduced NADPH---hemoprotein reductase]; 6alpha-hydroxy-6-deoxocastasterone

[Products]
  castasterone; H2O; [oxidized NADPH---hemoprotein reductase]; 6alpha-hydroxy-6-deoxocastasterone

[Pathways]
  Brassinosteroid biosynthesis (map00905)
  Metabolic pathways (map01100)
  Biosynthesis of secondary metabolites (map01110)

This enzyme is brassinosteroid 6-oxygenase.
EC 1.14.14.179
Class: Oxidoreductases > Acting on paired donors, with incorporation or reduction of molecular oxygen > With reduced flavin or flavoprotein as one donor, and incorporation of one atom of oxygen into the other donor
Systematic name: 6-deoxocastasterone,NADPH---hemoprotein reductase:oxygen 6-oxidoreductase (castasterone-forming)
Also called: CYP85A1 (gene name); CYP85A2 (gene name); brassinosteroid 6-oxidase

[Comment]
  This cytochrome P-450 (heme thiolate) plant enzyme catalyses the C-6 hydoxylation of several brassinosteroid biosynthesis intermediates, and the further oxidation of the hydroxyl group to an oxo group. Substrates include 6-deoxocastasterone, 6-deoxotyphasterol, 3-dehydro-6-deoxoteasterone, and 6-deoxoteasterone. The CYP85A2 isozyme of Arabidopsis thaliana (but not the CYP85A1 isozyme) also catalyses the activity of EC 1.14.14.180, brassinolide synthase.

[Orthologs]
  brassinosteroid 6-oxygenase / brassinolide synthase (CYP85A3, K25959)
  brassinosteroid 6-oxygenase / brassinolide synthase (CYP85A2, BR6OX2, K12640): Arabidopsis BR6OX2
  brassinosteroid 6-oxygenase (CYP85A1, BR6OX1, K09590): Arabidopsis BR6OX1

[History]
  EC 1.14.14.179 created 2022

[References]
  Shimada Y et al. Brassinosteroid-6-oxidases from Arabidopsis and tomato catalyze multiple C-6 oxidations in brassinosteroid biosynthesis. Plant Physiol 126:770-9 (2001) PMID:11402205
  Perez-Espana VH et al. CYP85A1 is required for the initiation of female gametogenesis in Arabidopsis thaliana. Plant Signal Behav 6:321-6 (2011) PMID:21364326
